Relations of Homo sapiens ADH5P2 in Comparative Toxicogenomics Database, through Pathway Commons

ADH5P2 is affected by S-(1,2-dichlorovinyl)-L-cysteine [PMID 35811015].